Data on one enzyme class from the literature (BRENDA)

Domenech, J.; Ferrer, J. A new D-2-hydroxyacid dehydrogenase with dual coenzyme-specificity from Haloferax mediterranei, sequence analysis and heterologous overexpression (2006), Biochim. Biophys. Acta, 1760, 1667-1674.
Organisms: Haloferax mediterranei, Haloferax mediterranei R-4 / ATCC 33500
Reaction and mechanism: an (R)-2-hydroxycarboxylate + NADP+ = a 2-oxocarboxylate + NADPH + H+ (the catalytic triad is probably formed by Arg226, Glu255, and His274) [Haloferax mediterranei]
Substrates and products: 2-oxo-4-methylpentanoate + NAD(P)H => (2R)-2-hydroxy-4-methylpentanoate + NAD(P)+ [Haloferax mediterranei, Haloferax mediterranei R-4 / ATCC 33500]; 2-oxobutyrate + NAD(P)H => (2R)-2-hydroxybutyrate + NAD(P)+ [Haloferax mediterranei, Haloferax mediterranei R-4 / ATCC 33500]; 2-oxobutyrate + NADH + H+ <=> (2R)-2-hydroxybutyrate + NAD+ [Haloferax mediterranei]; 2-oxoisocaproate + NADH + H+ <=> 2-D-hydroxyisocaproate + NAD+ [Haloferax mediterranei]; 2-oxoisoleucine + NAD(P)H => 2-D-hydroxyisoleucine + NAD(P)+ [Haloferax mediterranei, Haloferax mediterranei R-4 / ATCC 33500]; 2-oxoisoleucine + NADH + H+ <=> 2-D-hydroxyisoleucine + NAD+ [Haloferax mediterranei]; no activity with 2-D-hydroxyacids and L-2-hydroxyisocaproic acid in oxidation reaction [Haloferax mediterranei, Haloferax mediterranei R-4 / ATCC 33500]; pyruvate + NADPH + H+ => D-lactate + NADP+ [Haloferax mediterranei, Haloferax mediterranei R-4 / ATCC 33500]
Cofactors: NADH [Haloferax mediterranei]; NADPH (preferred cofactor) [Haloferax mediterranei]
KM: 0.031 mM for NADPH (pH 8.5, 40°C, recombinant enzyme, substrate 2-oxoisocaproate) [Haloferax mediterranei]; 0.046 mM for NADPH (pH 8.5, 40°C, recombinant enzyme, substrate 2-oxoisoleucine) [Haloferax mediterranei]; 0.054 mM for NADPH (pH 8.5, 40°C, recombinant enzyme, substrate 2-oxobutyrate) [Haloferax mediterranei]; 0.233 mM for NADH (pH 8.5, 40°C, recombinant enzyme, substrate 2-oxoisocaproate) [Haloferax mediterranei]; 0.33 mM for NADH (pH 8.5, 40°C, recombinant enzyme, substrate 2-oxoisoleucine) [Haloferax mediterranei]; 0.5 mM for NADH (pH 8.5, 40°C, recombinant enzyme, substrate 2-oxobutyrate) [Haloferax mediterranei]; 1.31 mM for 2-oxoisoleucine (pH 8.5, 40°C, recombinant enzyme, cofactor NADPH) [Haloferax mediterranei]; 3.77 mM for 2-oxoisocaproate (pH 8.5, 40°C, recombinant enzyme, cofactor NADPH) [Haloferax mediterranei]; 11.9 mM for 2-oxoisoleucine (pH 8.5, 40°C, recombinant enzyme, cofactor NADH) [Haloferax mediterranei]; 13.45 mM for 2-oxobutyrate (pH 8.5, 40°C, recombinant enzyme, cofactor NADPH) [Haloferax mediterranei]; 13.9 mM for 2-oxoisocaproate (pH 8.5, 40°C, recombinant enzyme, cofactor NADH) [Haloferax mediterranei]; 21.96 mM for pyruvate (pH 5.0, 40°C, recombinant enzyme, cofactor NADPH) [Haloferax mediterranei]; 106 mM for 2-oxobutyrate (pH 8.5, 40°C, recombinant enzyme, cofactor NADH) [Haloferax mediterranei]
Specific activity: substrate and cofactor specificity, overview [Haloferax mediterranei]
Subunits: tetramer (4 * 33336, sequence calculation, 4 * 29500, recombinant enzyme, CTAB-PAGE, 4 * 47000, SDS-PAGE) [Haloferax mediterranei]
Molecular weight: 29500 Da (4 * 33336, sequence calculation, 4 * 29500, recombinant enzyme, CTAB-PAGE, 4 * 47000, SDS-PAGE) [Haloferax mediterranei]; 33336 Da (4 * 33336, sequence calculation, 4 * 29500, recombinant enzyme, CTAB-PAGE, 4 * 47000, SDS-PAGE) [Haloferax mediterranei]; 47000 Da (4 * 33336, sequence calculation, 4 * 29500, recombinant enzyme, CTAB-PAGE, 4 * 47000, SDS-PAGE) [Haloferax mediterranei]; 111000 Da (recombinant enzyme, gel filtration) [Haloferax mediterranei]
pH optimum: 5 (assay at, with substrate pyruvate) [Haloferax mediterranei]; 8.5 (assay at, all substrates, except for pyruvate) [Haloferax mediterranei]
Temperature optimum: 40 °C (assay at, recombinant refolded enzyme) [Haloferax mediterranei]
Cloning: gene ddh, DNA and amino acid sequence determination and analysis, sequence comparison, subcloning and expression in Escherichia coli strains XL1 Blue and BL21(DE3) in inclusion bodies [Haloferax mediterranei]
Purification: recombinant enzyme partially from Escherichia coli strain BL21(DE3) inclusion bodies by solubilization with 8 M urea in DTT-containing buffer and refolding by rapid 10fold dilution [Haloferax mediterranei]
Renaturation: refolding of recombinant enzyme from Escherichia coli strain BL21(DE3) inclusion bodies, solubilized by 8 M urea in DTT-containing buffer, by rapid 10fold dilution, optimally in presence of 4 M NaCl at pH 8.0 and 37°C [Haloferax mediterranei]

Domenech, J.; Baker, P.; Sedelnikova, S.; Rodgers, H.; Rice, D.; Ferrer, J. Crystallization and preliminary X-ray analysis of D-2-hydroxyacid dehydrogenase from Haloferax mediterranei (2009), Acta Crystallogr. Sect. F, 65, 415-418.
Organisms: Haloferax mediterranei
Crystal structure: free enzyme, to 3.0 A resolution, and the nonproductive ternary complex with alpha-ketohexanoic acid and NAD+ to 2.0 A resolution, by hanging-drop vapour-diffusion method
Cloning: expression in Escherichia coli
Purification: recombinant enzyme

Han, X.; Xiong, X.; Hu, X.; Li, M.; Zhang, W.; Liu, X. Crystallization and structural analysis of 2-hydroxyacid dehydrogenase from Ketogulonicigenium vulgare (2014), Biotechnol. Lett., 36, 295-300 .
Organisms: Ketogulonicigenium vulgare, Ketogulonicigenium vulgare Y25
Natural substrates and products: 2-dehydro-L-gulonic acid + NADPH + H+ -> L-idonate + NADP+ [Ketogulonicigenium vulgare, Ketogulonicigenium vulgare Y25]; an (R)-2-hydroxycarboxylate + NADP+ -> a 2-oxocarboxylate + NADPH + H+ [Ketogulonicigenium vulgare, Ketogulonicigenium vulgare Y25]
Cofactors: the larger enzyme domain is responsible for binding the cofactor and contains a conserved [GXGXXG (X17) D] motif that is characteristic of the NAD(P)H/NAD(P)+-binding region. It consists of residues 103-287, forming a seven-stranded parallel beta-sheet flanked by seven alpha-helices [Ketogulonicigenium vulgare]; NADP+ [Ketogulonicigenium vulgare]; NADPH [Ketogulonicigenium vulgare]
Function: the amino acid residues Arg234, Glu263 and His 279 form the active site of enzyme HDH. Residues Arg234, Ala210, Thr211, and Arg212, which are located on top of the catalytic triad, act as a size filter to jointly determine the substrate specificity [Ketogulonicigenium vulgare]; physiological function (the enzyme catalyzes the bioconversion of 2-dehydro-L-gulonic acid to L-idonate, which plays a negative role in the manufacture of vitamin C, cf. EC 1.1.1.215. The primary biochemical function of HDH from Ketogulonicigenium vulgare is C=O bond oxidation-reduction) [Ketogulonicigenium vulgare]
Subunits: the enzyme shows a structure consisting of two-compact domains separated by a deep active cleft. This typical topology is conserved in other 2-HDH. The smaller domain is the substrate binding domain or catalytic domain, which is formed from N-terminal residues 2-102 and C-terminal residues 288-317. It is folded into a five-stranded parallel beta-sheet flanked by five alpha-helices, forming a modified Rossmann topology. The larger domain is responsible for binding the cofactor and contains a conserved [GXGXXG(X17)D] motif that is characteristic of the NAD(P)H/NAD(P)+-binding region. It consists of residues 103-287, forming a seven-stranded parallel beta-sheet flanked by seven alpha-helices. A two-stranded hinge connects the two domains showing flexibilty during catalysis [Ketogulonicigenium vulgare]
Crystal structure: purified recombinant enzyme, sitting drop vapour diffusion method, mixing of 0.001 ml of 30 mg/ml protein in 25 mM Tris/HCl, pH 8.0, 0.3 M NaCl, and 1 mM dithiothreitol, with 0.001 ml of reservoir solution containing 23% w/v PEG 3350, 0.2 M MgCl2, and 0.1 M HEPES, pH 7.0, and equilibration against 0.1 ml of reservoir solution, 20°C, X-ray diffraction structure determination and analysis at 1.64 A resolution, molecular replacement and modeling [Ketogulonicigenium vulgare]
Cloning: recombinant overexpression of C-terminally His6-tagged enzyme in Escherichia coli [Ketogulonicigenium vulgare]
Purification: recombinant His6-tagged enzyme from Escherichia coli by nickel affinity and anion exchange chromatography, followed by gel filtration [Ketogulonicigenium vulgare]

Matelska, D.; Shabalin, I.; Jablonska, J.; Domagalski, M.; Kutner, J.; Ginalski, K.; Minor, W. Classification, substrate specificity and structural features of D-2-hydroxyacid dehydrogenases 2HADH knowledgebase (2018), BMC Evol. Biol., 18, 199 .
Organisms: Haloferax mediterranei, Haloferax mediterranei ATCC 33500, Haloferax mediterranei DSM 1411, Haloferax mediterranei JCM 8866, Haloferax mediterranei NBRC 14739, Haloferax mediterranei NCIMB 2177, Haloferax mediterranei R-4
Natural substrates and products: 2-oxoisoleucine + NADPH + H+ <=> 2-D-hydroxyisoleucine + NADP+ [Haloferax mediterranei, Haloferax mediterranei ATCC 33500, Haloferax mediterranei NBRC 14739, Haloferax mediterranei JCM 8866, Haloferax mediterranei R-4, Haloferax mediterranei DSM 1411, Haloferax mediterranei NCIMB 2177]; an (R)-2-hydroxycarboxylate + NADP+ <=> a 2-oxocarboxylate + NADPH + H+ [Haloferax mediterranei, Haloferax mediterranei ATCC 33500, Haloferax mediterranei NBRC 14739, Haloferax mediterranei JCM 8866, Haloferax mediterranei R-4, Haloferax mediterranei DSM 1411, Haloferax mediterranei NCIMB 2177]
Substrates and products: 2-oxo-3-methylvalerate + NADPH + H+ <=> 2-D-hydroxy-3-methylvalerate + NADP+ [Haloferax mediterranei, Haloferax mediterranei ATCC 33500, Haloferax mediterranei NBRC 14739, Haloferax mediterranei JCM 8866, Haloferax mediterranei R-4, Haloferax mediterranei DSM 1411, Haloferax mediterranei NCIMB 2177]; 2-oxobutyrate + NADPH + H+ <=> 2-D-hydroxybutyrate + NADP+ [Haloferax mediterranei]; 2-oxoisocaproate + NADPH + H+ <=> 2-hydroxyisocaproate + NADP+ [Haloferax mediterranei]; the DDH enzyme is a 2-oxocarboxylic reductase with broad substrate specificity. It shows a marked preference for those having an unbranched chain of 4-5 carbon atoms, such as 2-oxoisoleucine. It exhibits dual cofactor specificity, yet shows better catalytic efficiency with NADPH [Haloferax mediterranei, Haloferax mediterranei ATCC 33500, Haloferax mediterranei NBRC 14739, Haloferax mediterranei JCM 8866, Haloferax mediterranei R-4, Haloferax mediterranei DSM 1411, Haloferax mediterranei NCIMB 2177]; pyruvate + NADPH + H+ <=> D-lactate + NADP+ [Haloferax mediterranei, Haloferax mediterranei ATCC 33500, Haloferax mediterranei NBRC 14739, Haloferax mediterranei JCM 8866, Haloferax mediterranei R-4, Haloferax mediterranei DSM 1411, Haloferax mediterranei NCIMB 2177]
Cofactors: the enzyme prefers NADPH over NADH [Haloferax mediterranei]; NADP+ [Haloferax mediterranei]; NADPH [Haloferax mediterranei]
Function: evolution (the enzyme belongs to the family of D-isomer specific 2-hydroxyacid dehydrogenases (2HADHs) that contains a wide range of oxidoreductases with various metabolic roles as well as biotechnological applications. The family comprises 22 subfamilies, the enzyme from Haloferax mediterranei belongs to the DDH subfamily, phylogenetic analysis and tree, overview) [Haloferax mediterranei]; sequence-structure-function relationships, overview [Haloferax mediterranei]
Crystal structure: three crystal structures of DDH_HALMT are solved in complex with combinations of NAD+, NADP+, NADPH, 2-ketohexanoic acid, and 2-hydroxyhexanoic acid (PDB IDs are 5mha, 5mh5, 5mh6) [Haloferax mediterranei]

Enzyme: EC 1.1.1.272: D-2-hydroxyacid dehydrogenase (NADP+).
Synonyms: (R)-2-hydroxyacid dehydrogenase, (R)-sulfolactate dehydrogenase, (R)-sulfolactate:NAD(P)+ oxidoreductase, 2-D-hydroxyacid dehydrogenase, 2-HDH, 2HADH, D-2-hydroxyacid dehydrogenase, D-isomer specific 2-hydroxyacid dehydrogenase, D2-HDH, DDH, DDH_HALMT, HDH, L-2-hydroxyacid dehydrogenase, L-sulfolactate dehydrogenase
KEGG pathways: Biosynthesis of secondary metabolites; Cysteine and methionine metabolism; Phenylalanine metabolism; Propanoate metabolism; Tropane, piperidine and pyridine alkaloid biosynthesis
MetaCyc pathways: L-ascorbate degradation IV; L-leucine degradation IV (reductive Stickland reaction); L-phenylalanine degradation IV (mammalian, via side chain); L-phenylalanine degradation VI (reductive Stickland reaction); ketogluconate metabolism; sulfolactate degradation I; tropane alkaloids biosynthesis
BRENDA pathways: ketogluconate metabolism
Domenech 2006, Protein: ddh (Q2VEQ7) (gene ddh; strain R4, gene ddh) [Haloferax mediterranei, Haloferax mediterranei R-4 / ATCC 33500]
Domenech 2006, Names used: 2-D-hydroxyacid dehydrogenase [Haloferax mediterranei]; D-2-hydroxyacid dehydrogenase [Haloferax mediterranei]; D2-HDH [Haloferax mediterranei]
Domenech 2009, Protein: ddh (Q2VEQ7)
Han 2014, Names used: 2-HDH [Ketogulonicigenium vulgare]; HDH [Ketogulonicigenium vulgare]; L-2-hydroxyacid dehydrogenase [Ketogulonicigenium vulgare]
Matelska 2018, Protein: ddh (Q2VEQ7) [Haloferax mediterranei, Haloferax mediterranei ATCC 33500, Haloferax mediterranei DSM 1411, Haloferax mediterranei JCM 8866, Haloferax mediterranei NBRC 14739, Haloferax mediterranei NCIMB 2177, Haloferax mediterranei R-4]
Matelska 2018, Names used: 2HADH [Haloferax mediterranei]; D-2-hydroxyacid dehydrogenase [Haloferax mediterranei]; D-isomer specific 2-hydroxyacid dehydrogenase [Haloferax mediterranei]; DDH [Haloferax mediterranei]; DDH_HALMT [Haloferax mediterranei]